Pathway figure: Alleviation of norflurazon-induced photobleaching by overexpression of Fe-chelatase in transgenic rice
Paper: Alleviation of norflurazon-induced photobleaching by overexpression of Fe-chelatase in transgenic rice. Joon-Heum Park, et al. J Pestic Sci. 2021 Aug 20;46(3):258-266. PMC8422257, F1

Caption: Fig. 1. The porphyrin biosynthetic pathway in plants showing the genes analyzed in this study. Gene names: OsHEMA1, glutamyl-tRNA reductase 1; OsGSA, glutamate 1-semialdehyde aminotransferase; OsPPO1, protoporphyrinogen oxidase 1; OsFeCh2, Fe-chelatase 2; OsHO1, heme oxygenase 1; OsHO2, heme oxygenase 2; OsCHLH, H-subunit of Mg-chelatase; OsCHLI, I-subunit of Mg-chelatase; OsPORB, protochlorophyllide oxidoreductase B; BjFeCh, Bradyrhizobium japonicum Fe-chelatase. The overexpression of BjFeCh in transgenic rice is shown with a dashed arrow. Dotted arrows indicate multiple enzymatic steps. Increased flux in the heme branch is shown with thick solid arrows.
